Pathway figure: Working model proposed for the synergistic action of GH and insulin on IGF-I and -II expression in the carp liver
Paper: Mechanisms Underlying the Synergistic Action of Insulin and Growth Hormone on IGF-I and -II Expression in Grass Carp Hepatocytes. Quan Jiang, et al. Front Endocrinol (Lausanne). 2018;9:336. PMC6021495, Figure 10
Candidate Homo sapiens genes, from OCR of the figure and alias matching: GHR, INSR, JAK2, MTOR

Caption: Working model proposed for the synergistic action of GH and insulin on IGF-I and -II expression in the carp liver. In carp hepatocytes, IGF-I and -II mRNA expression can be up-regulated by GH via the JAK2/STAT5, MEK1/2/ERK1/2, and PI3K/Akt/mTOR cascades. Insulin also has similar effects on IGF-I and -II gene expression but these actions are mediated via PI3K/Akt/mTOR but not JAK2/STAT5 and MEK1/2/ERK1/2 pathways. At the hepatic level, IGF-I and -II responses induced by GH can be markedly enhanced with insulin co-treatment. This potentiating effect can be observed with protein:protein interaction of GHR and InsR at the membrane level together with notable enhancement in InsR phosphorylation. Meanwhile, the levels of STAT5, ERK1/2, and Akt phosphorylation can also be potentiated by GH and insulin co-treatment. The aggravation in JAK2/STAT5, MEK1/2/ERK1/2 and PI3K/Akt signaling caused by simultaneous activation of GHR and InsR probably can contribute to the synergist effect on IGF-I and -II expression. Of note, MEK1/2 and ERK1/2 activation can also be induced by insulin but the pathway is not involved in insulin-induced IGF-I and -II expression. However, the functional role of MEK1/2/ERK1/2 activation by insulin in the potentiating effects caused by GH and insulin co-treatment should not be excluded. In carp model, P38 MAPK of MAPK cascades is not involved in the synergistic action of GH and insulin. P38 MAPK may play a role in signal termination for the IGF responses induced by GH or insulin respectively, and interestingly, its inhibitory effect can be nullified by co-treatment with GH and insulin but the mechanisms involved have yet to be elucidated.
